# SdaR regulon

Organism: Shewanella loihica PV-4
Source: RegPrecise 3
Regulator type: Transcription factor
Regulation mode: repressor
Size: 2 genes in 1 operons
Method: comparative genomics reconstruction; positions are relative to the first gene's start codon

Regulated operons:
- grtP-garK. Site: ATTTGGGCAAAAGCACAAAT at -199 (score 5.4). Genes: grtP (Shew_2533): D-glycerate transporter, GntP family; garK (Shew_2534): Glycerate kinase (EC 2.7.1.31).

Biological process: Glycerate utilization
Effector: Glycerate
Regulator family: SdaR
Regulator locus tag: Shew_2528
Regulog: SdaR - Shewanellaceae
